# Doxylamine H1-Antihistamine Immune Response Action Pathway (SMP0058803, PW059730)

Organism: Homo sapiens
Category: Metabolite Pathway / Drug Action

## Summary
Doxylamine is a first-generation ethanolamine H1-antihistamine. H1-antihistamines interfere with the agonist action of histamine at the H1 receptor and are administered to attenuate inflammatory process in order to treat conditions such as allergic rhinitis, allergic conjunctivitis, and urticaria. Reducing the activity of the NF-κB immune response transcription factor through the phospholipase C and the phosphatidylinositol (PIP2) signalling pathways also decreases antigen presentation and the expression of pro-inflammatory cytokines, cell adhesion molecules, and chemotactic factors. Furthermore, lowering calcium ion concentration leads to increased mast cell stability which reduces further histamine release. First-generation antihistamines readily cross the blood-brain barrier and cause sedation and other adverse central nervous system (CNS) effects (e.g. nervousness and insomnia). Second-generation antihistamines are more selective for H1-receptors of the peripheral nervous system (PNS) and do not cross the blood-brain barrier. Consequently, these newer drugs elicit fewer adverse drug reactions.

## Reactions and transport
1. Transport: Calcium [Endoplasmic Reticulum] => Calcium [Cytoplasm]; transporter: Inositol 1,4,5-trisphosphate receptor type 1 (ITPR1)
2. Histamine H1 receptor (Homo sapiens)_Gαq (Homo sapiens)_Guanosine diphosphate_Gβγ (Homo sapiens) (HRH1, GNAQ, GNB1, GNG2) => Histamine_Histamine H1 receptor (Homo sapiens) (HRH1) + Guanosine triphosphate_Gαq (Homo sapiens) (GNAQ) + Gβγ (GNB1, GNG2); in Cell Membrane
3. Water + phosphatidylinositol 4,5-bisphosphate => 1,2-diacyl-sn-glycerol + Inositol 1,4,5-trisphosphate; enzyme: 1-phosphatidylinositol 4,5-bisphosphate phosphodiesterase beta-1 (PLCB1); in Cell Membrane

## Regulation
[Guanosine triphosphate:Gαq] activates (+) Phospholipase C, beta 1
Histamine activates (+) [Histamine H1 receptor:Gαq:Guanosine diphosphate:Gβγ]
1,2-Diacyl-sn-glycerol activates (+) protein kinase C beta
Inositol 1,4,5-trisphosphate activates (+) Inositol 1,4,5-trisphosphate receptor type 1 (ITPR1)
protein kinase C beta activates (+) Nuclear factor NF-kappa-B p105 subunit (NFKB1)
Calcium activates (+) protein kinase C beta
Doxylamine inhibits (-) [Histamine:Histamine H1 receptor]

## Linked pathways
Mast Cells Release Histamine via Histamine

## Proteins
Gβ (GNB1, P62873); Protein kinase C beta type (PRKCB, P05771); Inositol 1,4,5-trisphosphate receptor type 1 (ITPR1, Q14643); Guanine nucleotide-binding protein G(q) subunit alpha (GNAQ, P50148); 1-phosphatidylinositol 4,5-bisphosphate phosphodiesterase beta-1 (PLCB1, Q9NQ66); Gγ (GNG2, P59768); Nuclear factor NF-kappa-B p105 subunit (NFKB1, P19838); Histamine H1 receptor (HRH1, P35367)

## Metabolites
1,2-diacyl-sn-glycerol; Calcium; Doxylamine; Guanosine diphosphate; Guanosine triphosphate; Histamine; Inositol 1,4,5-trisphosphate; Water; phosphatidylinositol 4,5-bisphosphate

## References
PMID 22035879, PMID 7913608, PMID 2174351, PMID 31869110, PMID 29126136, PMID 11118617, PMID 10760467, PMID 9628581, PMID 7945203, PMID 7852357, PMID 7500840, PMID 11176968, PMID 10049321, PMID 8898206, PMID 1385409, PMID 1309651, PMID 7916667, PMID 9880589, PMID 10766861, PMID 10762351, PMID 3755548